Pathway figure: MiR-126-orchestrated regulation of pDC effector functions in lymph nodes undergoing an immune response
Paper: A new VEGF connection between two old neighbors. Marina Cella, et al. Nat Immunol. 2014 Jan;15(1):8-9. PMC6700737, Figure 1
Automatic matches of the figure's words to Homo sapiens gene names (unchecked): TSC2, TSC1, MTOR, TLR9, IRF7, PDC, MYD88

Caption: A model for miR-126-orchestrated regulation of pDC effector functions in lymph nodes undergoing an immune response. miR-126 expressed in pDCs promotes VEGFR2 expression and VEGF-mediated signaling while blocking TSC1, a negative regulator of the mTOR pathway. Loss of miR-126, by reducing mTOR signaling in pDCs, decreases pDC survival and the expression of genes along the TLR–NF-κB pathway that drive the production of type I interferon (IFN). Reduced secretion of type I interferon results in viral spreading and dissemination. VEGF also acts on endothelial cells by promoting angiogenesis and vessel sprouting. The identification of cells that produce VEGF in lymph nodes during an immune response and whether pDCs directly contribute to endothelial proliferation or vascular remodeling remain to be delineated. IRF7, transcription factor; MyD88, adaptor; CpG, oligodeoxynucleotide.
